Organism: Desulfovibrio magneticus RS-1
Source: RegPrecise 3
Regulator type: Transcription factor
Size: 5 genes in 2 operons
Method: comparative genomics reconstruction; positions are relative to the first gene's start codon

Regulated operons:
- DMR_35240. Site: TAGTATCCTTTTGGATACCA at -37 (score 5). Genes: DMR_35240: Transcriptional regulator, HxlR family.
- DVU2422-flr-DMR_35210-DMR_35200. Site: TGGTATCCAAAAGGATACTA at -106 (score 5). Genes: DVU2422 (DMR_35230): Nitroreductase family protein; flr (DMR_35220): Flavoredoxin; DMR_35210: putative flavoredoxin; DMR_35200: NADPH-dependent FMN reductase.

Regulon: DVU2423 regulon
Biological process: Nitrogen metabolism
Regulator family: HxlR
Regulator locus tag: DMR_35240
Regulog: DVU2423 - Desulfovibrionales
